Nafronyl
Homo sapiens, Comparative Toxicogenomics Database, MeSH D009257

Nafronyl results in increased activity of protein:
- NR1I2 (PMID 25455453)
